# homeobox protein HoxC/D11
KEGG ortholog K09296
Symbol: HOX_11

Functional classification
- KEGG Orthology (KO) > Brite Hierarchies > Protein families: genetic information processing > Transcription factors
- Transcription factors > Eukaryotic type > Helix-turn-helix > Homeo domain ANTP: HOXL

Genes in model organisms
- Homo sapiens (human): HOXC11, HOXD11
- Mus musculus (house mouse): Hoxc11, Hoxa11, Hoxd11
- Rattus norvegicus (rat): Hoxc11, Hoxd11
- Danio rerio (zebrafish): hoxc11a, hoxd11a, hoxc11b

References
- Mitchelmore C et al. The HOXC11 homeodomain protein interacts with the lactase-phlorizin hydrolase promoter and stimulates HNF1alpha-dependent transcription. J Biol Chem 273:13297-306 (1998) PMID:9582375
- Gerard M et al. Structure and activity of regulatory elements involved in the activation of the Hoxd-11 gene during late gastrulation. EMBO J 12:3539-50 (1993) PMID:7902810
